MNXR131301: carboxylesterase

Reaction: L-proline (MNXM114) + floxuridine (MNXM6122) = 3'-L-Prolyl-floxuridine (MNXM166061) + H2O (WATER)
Not balanced or not checked.
EC numbers: 3.1.1.1 (carboxylesterase)

The same reaction in each source database:
- SABIO-RK 12411: H2O + 3'-L-Prolyl-floxuridine = L-Proline + 5-Fluorodeoxyuridine
